tilmicosin
Sus scrofa, Comparative Toxicogenomics Database, MeSH C052319

Interactions in context:
- tilmicosin inhibits the reaction [SLCO1A2 protein results in increased uptake of estrone sulfate] (PMID 31287969)
- tilmicosin inhibits the reaction [SLCO1A2 protein results in increased uptake of Taurocholic Acid] (PMID 31287969)
